# CKAP2 (cytoskeleton associated protein 2)

Organism: Homo sapiens
Source: PhosphoSitePlus regulatory sites

Modified sites with a known effect (2):
- T623 phosphorylation: FKELKFLtPVRRSRR | domain CKAP2_C | function: protein degradation | process: cell cycle regulation | PMID 19369249; 19641375
- S628 phosphorylation: FLTPVRRsRRLQEKT | domain CKAP2_C | function: intracellular localization | PMID 20458174

Protein type: Cell cycle regulation
UniProt: Q8WWK9
